Complex: Distal centriole complex
Species: Homo sapiens
Database: CORUM
Description: The distal centriole complex is required to assemble the distal appendages. The complex consists of three proteins, MNR, OFD1, and CEP90. MNR forms the innermost ring at the distal centriole and recruits OFD1, together with CEP90. CEP90 is a key component of the centriolar satellites and of the distal end of centrioles. CEP90 regulates mother centriole function and recruits CEP83 to initiate distal appendage assembly at the mother centriole (PMID: 34830133). PIBF1 is alternatively spliced, the longest splice variant is CEP90, which is the canonical sequence in UniProt.
Synonyms: DISCO complex
Functions: centriole; cilium assembly; ciliary transition fiber assembly
Disease: The Distal centriole complex (DISCO) components CEP90, MNR, and OFD1 underlie human ciliopathies. (PMID:34241634)
Cell line: RPE1 cells
Purification: coimmunoprecipitation
Reference: PMID 34241634

Subunits (3):
- OFD1 (OFD1 centriole and centriolar satellite protein): Centriole and centriolar satellite protein OFD1
- KIAA0753 (KIAA0753): Protein moonraker
- PIBF1 (progesterone immunomodulatory binding factor 1): Progesterone-induced-blocking factor 1
